# Actin-binding
Organism: Homo sapiens
Source: UniProt keyword, keyword

Members (281):
1. ABITRAM, ABLIM1, ABRA, ACTN1, ACTN2, ACTN3, ACTN4, ACTR2, ACTR3, ACTR3B, ACTR3C, ADD1, ADD2, ADD3, AFAP1, AIF1, AIF1L, ALKBH4, ANLN, ARPC1A, ARPC1B, ARPC2, ARPC3, ARPC4, ARPC5, ARPC5L, AVIL, BAIAP2L1, CALD1, CAMK2B, CAP1, CAPG, CAPZA1, CAPZA2, CAPZA3, CAPZB, CFL1, CFL2, CLMN, CNN1, CNN2, CNN3, COBL, CORO1A, CORO1B, CORO1C, CORO2A, CORO2B, CORO7, COTL1
2. CSRP3, CYFIP1, DAAM1, DBN1, DBNL, DIAPH1, DIXDC1, DMD, DMTN, DNASE1, DST, DSTN, EMD, ENAH, ENC1, EPB41, EPB41L1, EPB41L2, EPB41L3, EPS8, ERMN, ESPN, ESPNL, EVL, FAM107A, FBXO25, FGD4, FHDC1, FHOD1, FHOD3, FKBP15, FLII, FLNA, FLNB, FLNC, FMN1, FMN2, FRG1, FSCN1, FSCN2, FSCN3, GAS2L3, GC, GSN, HDAC6, HIP1, HIP1R, IMPACT, INF2, INO80
3. INPPL1, IPP, ITPRID2, JMY, KLHL1, KLHL17, KLHL2, KLHL20, KLHL3, KLHL4, KLHL5, KPTN, LASP1, LCP1, LIMA1, LIMS1, LMOD1, LMOD2, LUZP1, MACF1, MAEA, MARCKS, MARCKSL1, MED28, MEFV, MIB2, MICAL1, MICAL2, MICAL3, MISP, MPRIP, MRTFA, MTSS1, MTSS2, MYBPC1, MYBPC2, MYBPC3, MYH1, MYH10, MYH11, MYH13, MYH14, MYH15, MYH2, MYH3, MYH4, MYH6, MYH7, MYH7B, MYH8
4. MYH9, MYLK, MYO10, MYO15A, MYO15B, MYO16, MYO18B, MYO19, MYO1A, MYO1B, MYO1C, MYO1D, MYO1E, MYO1F, MYO1G, MYO1H, MYO3A, MYO3B, MYO5A, MYO5B, MYO5C, MYO6, MYO7A, MYO7B, MYO9A, MYO9B, MYOT, MYPN, MYRIP, NEB, NEBL, NEXN, NRAP, PALLD, PARVA, PARVB, PARVG, PFN1, PFN2, PFN3, PHACTR1, PHACTR2, PHACTR3, PHACTR4, PICK1, PIP, PLEC, PLS1, PLS3, POF1B
5. PPP1R18, PPP1R9A, PPP1R9B, PXK, RDX, SCIN, SETD3, SHANK3, SHROOM1, SHROOM2, SHROOM3, SHROOM4, SNTA1, SNTB1, SNTB2, SNTG1, SNTG2, SPEF1, SPIRE1, SPIRE2, SPTA1, SPTAN1, SPTB, SPTBN1, SPTBN2, SPTBN4, SPTBN5, SSH1, SSH2, STK38L, SVIL, SYN1, SYNE1, SYNE2, SYNPO, SYNPO2, SYNPO2L, TAGLN, TMOD1, TMOD2, TMOD3, TMOD4, TMSB10, TMSB15A, TMSB15B, TMSB4X, TMSB4Y, TNNI1, TNNI2, TNNI3
6. TNS1, TNS4, TPM1, TPM2, TPM3, TPM4, TPRN, TRIOBP, TWF1, TWF2, UTRN, VASP, VCL, VIL1, VILL, WASF1, WASF2, WASF3, WASH2P, WASH3P, WASH4P, WASH6P, WASHC1, WASL, WDR1, WHAMM, WIPF1, WIPF2, WIPF3, XIRP1, XIRP2